# NI-57
Type: synthetic organic

Targets:
1. bromodomain and PHD finger containing 1 [BRPF1] (binding, selective; pKd 7.5; human)
2. bromodomain and PHD finger containing 3 [BRPF3] (binding; pKd 6.4; human)
3. bromodomain containing 1 [BRD1] (inhibitor, binding; pKd 7.0; human)